Regulon: MetR regulon
Organism: Shewanella piezotolerans WP3
Source: RegPrecise 3
Regulator type: Transcription factor
Regulation mode: activator (repressor)
Size: 4 genes in 3 operons
Method: comparative genomics reconstruction; positions are relative to the first gene's start codon
Biological process: Methionine biosynthesis
Effector: Homocysteine
Regulator family: LysR
Regulator locus tag: swp_1138
Regulog: MetR - Shewanellaceae

Regulated operons:
- glyA. Site: ATAAGTTTAACTCAT at -119 (score 4). Genes: glyA (swp_1337): Serine hydroxymethyltransferase (EC 2.1.2.1).
- metR. Sites: ATGAATAAAATTCAG at -153 (score 4.6); TAGAAATGAATTCAA at -48 (score 4.3); ATGAGAAAACTTCAT at -26 (score 4.4). Genes: metR (swp_1138): Homocysteine-responsive transcriptional regulator of methionine metabolism, LysR family.
- ilvI-ilvH. Site: TTGAAAATTCTTCAT at -242 (score 4.2). Genes: ilvI (swp_2842): Acetolactate synthase large subunit (EC 2.2.1.6); ilvH (swp_2843): Acetolactate synthase small subunit (EC 2.2.1.6).
